Automatic matches of the figure's words to Homo sapiens gene names (unchecked): ACO2, ACO1, IDH1, IDH2

Caption: Metabolic pathway of citrate and isocitrate on the citric acid cycle in the mitochondrial matrix and in the cytosol. ACO1 and ACO2 are localized in the cytosol and the mitochondrial matrix, respectively. ACO1 interconverts citrate and isocitrate in the cytosol, allowing the cell to balance the amount of NADPH generated from isocitrate by IDH1. ACO2 is an enzyme that catalyzes citrate to isocitrate via cis-aconitate in the citric acid cycle. IDH1 is localized in the cytosol, and IDH2 and IDH3 are found in the mitochondrial matrix. The IDH1 and IDH2 enzymes catalyze a redox reaction that converts isocitrate to α-ketoglutarate (also known as 2-oxoglutarate (2-OG)), while reducing NADP+ to NADPH and liberating CO2. The mitochondrial IDH3 enzyme is an essential element of the citric acid cycle, catalyzing the oxidation of isocitrate to α-ketoglutarate with the reduction of NAD+ to NADH. The electron transfer chain (ETC) in the mitochondrial membrane is a series of complexes, I–V, that transfer electrons from electron donors to electron acceptors via redox reactions.
Paper: Cerebrospinal fluid metabolomics identifies a key role of isocitrate dehydrogenase in bipolar disorder: evidence in support of mitochondrial dysfunction hypothesis. N Yoshimi, et al. Mol Psychiatry. 2016 Nov;21(11):1504-1510. PMC5078854, F1
Pathway figure: Metabolic pathway of citrate and isocitrate on the citric acid cycle in the mitochondrial matrix and in the cytosol
